Complex: NRP2-VEGF145 complex
Species: Homo sapiens
Database: CORUM
Description: NRP1 and NRP2 can function as receptors for VEGFA indicating that the neuropilins may play a role in cardiovascular biology, in addition to their role in the nervous system (PMID: 11278319). VEGF145 is a splice variant of VEGFA.
Functions: angiogenesis; vascular endothelial growth factor signaling pathway
Cell line: umbilical vein-derived endothelial cells
Purification: cross-linking study
Reference: PMID 10748121

Subunits (2):
- NRP2 (neuropilin 2): Neuropilin-2
- VEGFA (vascular endothelial growth factor A): Vascular endothelial growth factor A, long form
